Enzyme: Deleted entry
EC 2.6.1.61
Class: Transferases > Transferring nitrogenous groups > Transaminases

[Comment]
- Deleted entry: (R)-3-amino-2-methylpropionate transaminase. Enzyme is identical to EC 2.6.1.40 , (R)-3-amino-2-methylpropionate-pyruvate transaminase

[History]
- EC 2.6.1.61 created 1982, deleted 2004
